SynGO synapse annotation of MAGI1
Organism: Gallus gallus
Type: Gene Ontology causal activity model
Rationale: Fig. 5 Presynaptic localization of MAGI1 in retinal cells Fig. 7 Depletion of MAGI-1 alters synaptic localization of Sidekick-2 in photoreceptors. Literal "knockdown of MAGI-1 prevents synaptic localization of Sidekick to the presynaptic membrane of photoreceptors in vivo." 15/5/2017 Pim - KD of magi-1 happens in the presynaptic cells and therefore support presynaptic localization of MAGI-1. Experimental description: Literal from M&M "Retinal cells were dissociated from embryonic chicks at E16."

Annotated activities:
1. activity of MAGI1 [confocal microscopy, immunodetection assay: PMID 20219992]
   occurs in: presynapse (part of glutamatergic synapse (part of retina)) [PMID 20219992]

Gene products: MAGI1